Tetrahydrofolate interconversion in Neisseria meningitidis serogroup C (strain 053442)

Class: One-carbon metabolism

Member: Formate--tetrahydrofolate ligase, gene fhs (NMCC_0383), UniProt A9M1J1, EC 6.3.4.3
  (6S)-5,6,7,8-tetrahydrofolate + formate + ATP = (6R)-10-formyltetrahydrofolate + ADP + phosphate [RHEA:20221]
  Evidence for the pathway: by sequence model
Member: Bifunctional protein FolD, gene folD (NMCC_0107), UniProt A9M068, EC 1.5.1.5, 3.5.4.9
  (6R)-5,10-methylene-5,6,7,8-tetrahydrofolate + NADP(+) = (6R)-5,10-methenyltetrahydrofolate + NADPH [RHEA:22812]
  (6R)-5,10-methenyltetrahydrofolate + H2O = (6R)-10-formyltetrahydrofolate + H(+) [RHEA:23700]
  Function: Catalyzes the oxidation of 5,10-methylenetetrahydrofolate to 5,10-methenyltetrahydrofolate and then the hydrolysis of 5,10-methenyltetrahydrofolate to 10-formyltetrahydrofolate.
  Evidence for the pathway: by sequence model
Member: Serine hydroxymethyltransferase, gene glyA (NMCC_0971), UniProt A9LYX4, EC 2.1.2.1
  (6R)-5,10-methylene-5,6,7,8-tetrahydrofolate + glycine + H2O = (6S)-5,6,7,8-tetrahydrofolate + L-serine [RHEA:15481]
  Cofactors: pyridoxal 5'-phosphate
  Location: Cytoplasm
  Evidence for the pathway: by sequence model
